Mycoplasma genitalium G37: enzymatic reactions outside pathways, EC 2.8

Source: MgenCyc

Reactions:
- 2 hydrogen ion [c] + 3-Sulfino-L-alanine [c] => L-alanine [c] + sulfur dioxide [c] (EC 2.8.1.7; CsdA)
   enzyme: L-cysteine sulfinic acid desulfurase, encoded by cysteine desulfurase (MG_336); located in c
- ATP [c] + L-Cysteine [c] + water [c] + UMP [c] => AMP [c] + hydrogen ion [c] + diphosphate [c] + 4-thiouridine monophosphate [c] + L-Serine [c] (EC 2.8.1.4; MG471_MODIFICATION_003)
   enzyme: tRNA U8 sulfurtransferase, encoded by thiamine biosynthesis/tRNA modification protein ThiI (MG_372); located in c
- ATP [c] + L-Cysteine [c] + water [c] + UMP [c] => AMP [c] + hydrogen ion [c] + diphosphate [c] + 4-thiouridine monophosphate [c] + L-Serine [c] (EC 2.8.1.4; MG472_MODIFICATION_002)
   enzyme: tRNA U8 sulfurtransferase, encoded by thiamine biosynthesis/tRNA modification protein ThiI (MG_372); located in c
- ATP [c] + L-Cysteine [c] + water [c] + UMP [c] => AMP [c] + hydrogen ion [c] + diphosphate [c] + 4-thiouridine monophosphate [c] + L-Serine [c] (EC 2.8.1.4; MG475_MODIFICATION_001)
   enzyme: tRNA U8 sulfurtransferase, encoded by thiamine biosynthesis/tRNA modification protein ThiI (MG_372); located in c
- ATP [c] + L-Cysteine [c] + water [c] + UMP [c] => AMP [c] + hydrogen ion [c] + diphosphate [c] + 4-thiouridine monophosphate [c] + L-Serine [c] (EC 2.8.1.4; MG479_MODIFICATION_001)
   enzyme: tRNA U8 sulfurtransferase, encoded by thiamine biosynthesis/tRNA modification protein ThiI (MG_372); located in c
- ATP [c] + L-Cysteine [c] + water [c] + UMP [c] => AMP [c] + hydrogen ion [c] + diphosphate [c] + 4-thiouridine monophosphate [c] + L-Serine [c] (EC 2.8.1.4; MG483_MODIFICATION_002)
   enzyme: tRNA U8 sulfurtransferase, encoded by thiamine biosynthesis/tRNA modification protein ThiI (MG_372); located in c
- ATP [c] + L-Cysteine [c] + water [c] + UMP [c] => AMP [c] + hydrogen ion [c] + diphosphate [c] + 4-thiouridine monophosphate [c] + L-Serine [c] (EC 2.8.1.4; MG484_MODIFICATION_003)
   enzyme: tRNA U8 sulfurtransferase, encoded by thiamine biosynthesis/tRNA modification protein ThiI (MG_372); located in c
- ATP [c] + L-Cysteine [c] + water [c] + UMP [c] => AMP [c] + hydrogen ion [c] + diphosphate [c] + 4-thiouridine monophosphate [c] + L-Serine [c] (EC 2.8.1.4; MG485_MODIFICATION_002)
   enzyme: tRNA U8 sulfurtransferase, encoded by thiamine biosynthesis/tRNA modification protein ThiI (MG_372); located in c
- ATP [c] + L-Cysteine [c] + water [c] + UMP [c] => AMP [c] + hydrogen ion [c] + diphosphate [c] + 4-thiouridine monophosphate [c] + L-Serine [c] (EC 2.8.1.4; MG486_MODIFICATION_004)
   enzyme: tRNA U8 sulfurtransferase, encoded by thiamine biosynthesis/tRNA modification protein ThiI (MG_372); located in c
- ATP [c] + L-Cysteine [c] + water [c] + UMP [c] => AMP [c] + hydrogen ion [c] + diphosphate [c] + 4-thiouridine monophosphate [c] + L-Serine [c] (EC 2.8.1.4; MG487_MODIFICATION_002)
   enzyme: tRNA U8 sulfurtransferase, encoded by thiamine biosynthesis/tRNA modification protein ThiI (MG_372); located in c
- ATP [c] + L-Cysteine [c] + water [c] + UMP [c] => AMP [c] + hydrogen ion [c] + diphosphate [c] + 4-thiouridine monophosphate [c] + L-Serine [c] (EC 2.8.1.4; MG488_MODIFICATION_003)
   enzyme: tRNA U8 sulfurtransferase, encoded by thiamine biosynthesis/tRNA modification protein ThiI (MG_372); located in c
- ATP [c] + L-Cysteine [c] + water [c] + UMP [c] => AMP [c] + hydrogen ion [c] + diphosphate [c] + 4-thiouridine monophosphate [c] + L-Serine [c] (EC 2.8.1.4; MG489_MODIFICATION_001)
   enzyme: tRNA U8 sulfurtransferase, encoded by thiamine biosynthesis/tRNA modification protein ThiI (MG_372); located in c
- ATP [c] + L-Cysteine [c] + water [c] + UMP [c] => AMP [c] + hydrogen ion [c] + diphosphate [c] + 4-thiouridine monophosphate [c] + L-Serine [c] (EC 2.8.1.4; MG490_MODIFICATION_002)
   enzyme: tRNA U8 sulfurtransferase, encoded by thiamine biosynthesis/tRNA modification protein ThiI (MG_372); located in c
- ATP [c] + L-Cysteine [c] + water [c] + UMP [c] => AMP [c] + hydrogen ion [c] + diphosphate [c] + 4-thiouridine monophosphate [c] + L-Serine [c] (EC 2.8.1.4; MG492_MODIFICATION_002)
   enzyme: tRNA U8 sulfurtransferase, encoded by thiamine biosynthesis/tRNA modification protein ThiI (MG_372); located in c
- ATP [c] + L-Cysteine [c] + water [c] + UMP [c] => AMP [c] + hydrogen ion [c] + diphosphate [c] + 4-thiouridine monophosphate [c] + L-Serine [c] (EC 2.8.1.4; MG493_MODIFICATION_001)
   enzyme: tRNA U8 sulfurtransferase, encoded by thiamine biosynthesis/tRNA modification protein ThiI (MG_372); located in c
- ATP [c] + L-Cysteine [c] + water [c] + UMP [c] => AMP [c] + hydrogen ion [c] + diphosphate [c] + 4-thiouridine monophosphate [c] + L-Serine [c] (EC 2.8.1.4; MG495_MODIFICATION_002)
   enzyme: tRNA U8 sulfurtransferase, encoded by thiamine biosynthesis/tRNA modification protein ThiI (MG_372); located in c
- ATP [c] + L-Cysteine [c] + water [c] + UMP [c] => AMP [c] + hydrogen ion [c] + diphosphate [c] + 4-thiouridine monophosphate [c] + L-Serine [c] (EC 2.8.1.4; MG496_MODIFICATION_001)
   enzyme: tRNA U8 sulfurtransferase, encoded by thiamine biosynthesis/tRNA modification protein ThiI (MG_372); located in c
- ATP [c] + L-Cysteine [c] + water [c] + UMP [c] => AMP [c] + hydrogen ion [c] + diphosphate [c] + 4-thiouridine monophosphate [c] + L-Serine [c] (EC 2.8.1.4; MG497_MODIFICATION_002)
   enzyme: tRNA U8 sulfurtransferase, encoded by thiamine biosynthesis/tRNA modification protein ThiI (MG_372); located in c
- ATP [c] + L-Cysteine [c] + water [c] + UMP [c] => AMP [c] + hydrogen ion [c] + diphosphate [c] + 4-thiouridine monophosphate [c] + L-Serine [c] (EC 2.8.1.4; MG499_MODIFICATION_001)
   enzyme: tRNA U8 sulfurtransferase, encoded by thiamine biosynthesis/tRNA modification protein ThiI (MG_372); located in c
- ATP [c] + L-Cysteine [c] + water [c] + UMP [c] => AMP [c] + hydrogen ion [c] + diphosphate [c] + 4-thiouridine monophosphate [c] + L-Serine [c] (EC 2.8.1.4; MG500_MODIFICATION_002)
   enzyme: tRNA U8 sulfurtransferase, encoded by thiamine biosynthesis/tRNA modification protein ThiI (MG_372); located in c
- ATP [c] + L-Cysteine [c] + water [c] + UMP [c] => AMP [c] + hydrogen ion [c] + diphosphate [c] + 2-thiouridine monophosphate [c] + L-Serine [c] (EC 2.8.1.4; MG501_MODIFICATION_002)
   enzyme: tRNA U34 sulfurtransferase, encoded by tRNA U34 sulfurtransferase (MG_295); located in c
- ATP [c] + L-Cysteine [c] + water [c] + UMP [c] => AMP [c] + hydrogen ion [c] + diphosphate [c] + 4-thiouridine monophosphate [c] + L-Serine [c] (EC 2.8.1.4; MG501_MODIFICATION_005)
   enzyme: tRNA U8 sulfurtransferase, encoded by thiamine biosynthesis/tRNA modification protein ThiI (MG_372); located in c
- ATP [c] + L-Cysteine [c] + water [c] + UMP [c] => AMP [c] + hydrogen ion [c] + diphosphate [c] + 2-thiouridine monophosphate [c] + L-Serine [c] (EC 2.8.1.4; MG502_MODIFICATION_001)
   enzyme: tRNA U34 sulfurtransferase, encoded by tRNA U34 sulfurtransferase (MG_295); located in c
- ATP [c] + L-Cysteine [c] + water [c] + UMP [c] => AMP [c] + hydrogen ion [c] + diphosphate [c] + 4-thiouridine monophosphate [c] + L-Serine [c] (EC 2.8.1.4; MG502_MODIFICATION_004)
   enzyme: tRNA U8 sulfurtransferase, encoded by thiamine biosynthesis/tRNA modification protein ThiI (MG_372); located in c
- ATP [c] + L-Cysteine [c] + water [c] + UMP [c] => AMP [c] + hydrogen ion [c] + diphosphate [c] + 4-thiouridine monophosphate [c] + L-Serine [c] (EC 2.8.1.4; MG503_MODIFICATION_002)
   enzyme: tRNA U8 sulfurtransferase, encoded by thiamine biosynthesis/tRNA modification protein ThiI (MG_372); located in c
- ATP [c] + L-Cysteine [c] + water [c] + UMP [c] => AMP [c] + hydrogen ion [c] + diphosphate [c] + 4-thiouridine monophosphate [c] + L-Serine [c] (EC 2.8.1.4; MG504_MODIFICATION_003)
   enzyme: tRNA U8 sulfurtransferase, encoded by thiamine biosynthesis/tRNA modification protein ThiI (MG_372); located in c
- ATP [c] + L-Cysteine [c] + water [c] + UMP [c] => AMP [c] + hydrogen ion [c] + diphosphate [c] + 4-thiouridine monophosphate [c] + L-Serine [c] (EC 2.8.1.4; MG506_MODIFICATION_001)
   enzyme: tRNA U8 sulfurtransferase, encoded by thiamine biosynthesis/tRNA modification protein ThiI (MG_372); located in c
- ATP [c] + L-Cysteine [c] + water [c] + UMP [c] => AMP [c] + hydrogen ion [c] + diphosphate [c] + 4-thiouridine monophosphate [c] + L-Serine [c] (EC 2.8.1.4; MG507_MODIFICATION_001)
   enzyme: tRNA U8 sulfurtransferase, encoded by thiamine biosynthesis/tRNA modification protein ThiI (MG_372); located in c
- ATP [c] + L-Cysteine [c] + water [c] + UMP [c] => AMP [c] + hydrogen ion [c] + diphosphate [c] + 4-thiouridine monophosphate [c] + L-Serine [c] (EC 2.8.1.4; MG508_MODIFICATION_003)
   enzyme: tRNA U8 sulfurtransferase, encoded by thiamine biosynthesis/tRNA modification protein ThiI (MG_372); located in c
- ATP [c] + L-Cysteine [c] + water [c] + UMP [c] => AMP [c] + hydrogen ion [c] + diphosphate [c] + 4-thiouridine monophosphate [c] + L-Serine [c] (EC 2.8.1.4; MG509_MODIFICATION_003)
   enzyme: tRNA U8 sulfurtransferase, encoded by thiamine biosynthesis/tRNA modification protein ThiI (MG_372); located in c
- ATP [c] + L-Cysteine [c] + water [c] + UMP [c] => AMP [c] + hydrogen ion [c] + diphosphate [c] + 4-thiouridine monophosphate [c] + L-Serine [c] (EC 2.8.1.4; MG510_MODIFICATION_003)
   enzyme: tRNA U8 sulfurtransferase, encoded by thiamine biosynthesis/tRNA modification protein ThiI (MG_372); located in c
- ATP [c] + L-Cysteine [c] + water [c] + UMP [c] => AMP [c] + hydrogen ion [c] + diphosphate [c] + 4-thiouridine monophosphate [c] + L-Serine [c] (EC 2.8.1.4; MG511_MODIFICATION_002)
   enzyme: tRNA U8 sulfurtransferase, encoded by thiamine biosynthesis/tRNA modification protein ThiI (MG_372); located in c
- ATP [c] + L-Cysteine [c] + water [c] + UMP [c] => AMP [c] + hydrogen ion [c] + diphosphate [c] + 4-thiouridine monophosphate [c] + L-Serine [c] (EC 2.8.1.4; MG512_MODIFICATION_003)
   enzyme: tRNA U8 sulfurtransferase, encoded by thiamine biosynthesis/tRNA modification protein ThiI (MG_372); located in c
- ATP [c] + L-Cysteine [c] + water [c] + UMP [c] => AMP [c] + hydrogen ion [c] + diphosphate [c] + 2-thiouridine monophosphate [c] + L-Serine [c] (EC 2.8.1.4; MG513_MODIFICATION_001)
   enzyme: tRNA U34 sulfurtransferase, encoded by tRNA U34 sulfurtransferase (MG_295); located in c
- ATP [c] + L-Cysteine [c] + water [c] + UMP [c] => AMP [c] + hydrogen ion [c] + diphosphate [c] + 4-thiouridine monophosphate [c] + L-Serine [c] (EC 2.8.1.4; MG513_MODIFICATION_003)
   enzyme: tRNA U8 sulfurtransferase, encoded by thiamine biosynthesis/tRNA modification protein ThiI (MG_372); located in c
- ATP [c] + L-Cysteine [c] + water [c] + UMP [c] => AMP [c] + hydrogen ion [c] + diphosphate [c] + 4-thiouridine monophosphate [c] + L-Serine [c] (EC 2.8.1.4; MG514_MODIFICATION_002)
   enzyme: tRNA U8 sulfurtransferase, encoded by thiamine biosynthesis/tRNA modification protein ThiI (MG_372); located in c
- ATP [c] + L-Cysteine [c] + water [c] + UMP [c] => AMP [c] + hydrogen ion [c] + diphosphate [c] + 4-thiouridine monophosphate [c] + L-Serine [c] (EC 2.8.1.4; MG518_MODIFICATION_002)
   enzyme: tRNA U8 sulfurtransferase, encoded by thiamine biosynthesis/tRNA modification protein ThiI (MG_372); located in c
- ATP [c] + L-Cysteine [c] + water [c] + UMP [c] => AMP [c] + hydrogen ion [c] + diphosphate [c] + 4-thiouridine monophosphate [c] + L-Serine [c] (EC 2.8.1.4; MG519_MODIFICATION_003)
   enzyme: tRNA U8 sulfurtransferase, encoded by thiamine biosynthesis/tRNA modification protein ThiI (MG_372); located in c
- ATP [c] + L-Cysteine [c] + water [c] + UMP [c] => AMP [c] + hydrogen ion [c] + diphosphate [c] + 4-thiouridine monophosphate [c] + L-Serine [c] (EC 2.8.1.4; MG520_MODIFICATION_001)
   enzyme: tRNA U8 sulfurtransferase, encoded by thiamine biosynthesis/tRNA modification protein ThiI (MG_372); located in c
- ATP [c] + L-Cysteine [c] + water [c] + UMP [c] => AMP [c] + hydrogen ion [c] + diphosphate [c] + 4-thiouridine monophosphate [c] + L-Serine [c] (EC 2.8.1.4; MG523_MODIFICATION_002)
   enzyme: tRNA U8 sulfurtransferase, encoded by thiamine biosynthesis/tRNA modification protein ThiI (MG_372); located in c
